Pathway figure: The siderophore biosynthetic pathway of A
Paper: Fungal siderophore biosynthesis is partially localized in peroxisomes. Mario Gründlinger, et al. Mol Microbiol. 2013 Jun;88(5):862-875. PMC3709128, F1

Caption: The siderophore biosynthetic pathway of A. fumigatus and A. nidulans. The enzymes boxed in purple are described in the text. Enzymes transcriptionally upregulated during iron starvation are marked by red arrows. The enzymes identified in this study to localize to peroxisomes are framed in yellow. Adapted from Haas ().
